Pathway figure: Naa10p and IKKA interaction regulates EMT in oral squamous cell carcinoma via TGF‐B1/Smad pathway
Paper: Naa10p and IKKα interaction regulates EMT in oral squamous cell carcinoma via TGF‐β1/Smad pathway. Sai Lv, et al. J Cell Mol Med. 2021 Jul;25(14):6760-6772. PMC8278082, F7
Text mining of the figure suggests these Homo sapiens genes: SMAD3, TGFB1, SMAD4

Caption: Schematic model indicates Naa10p interacts with IKKα to regulate EMT via TGF‐β1‐Smad3 signalling. TGF‐β1 induces EMT, Naa10p down‐regulates the transcriptional activation of Smad3 gene by IKKα through interaction with IKKα and leads to changes in the expression of downstream EMT‐related markers to regulate the migration and invasion of OSCC cells
